# coelenterazine h:oxygen 2-oxidoreductase (decarboxylating)
KEGG reaction R03137

## Equation
Renilla luciferin + Oxygen <=> Oxidized Renilla luciferin + CO2

## Compounds
* Oxygen (C00007, O2)
* CO2 (C00011, CO2)
* Renilla luciferin (C00982, C26H21N3O2)
* Oxidized Renilla luciferin (C03717, C25H21N3O2)

## Substrate-product pairs
* Renilla luciferin / Oxidized Renilla luciferin (RC00857)

## Enzymes
* Renilla-type luciferase (EC 1.13.12.5)

## Cross-references
* RHEA: 14768
